Vasculogenesis during granuloma formation enabled by nfatc2a Drer
GO-CAM causal activity model. Organism: Danio rerio.
Gene products: nfatc2a

Activities:
1. activity of nfatc2a [PMID 36516756]
   is causally upstream of granuloma formation [PMID 36516756]